butyrylcholine
Macaca mulatta, Comparative Toxicogenomics Database, MeSH C017100

Interactions in context:
- BCHE protein results in increased hydrolysis of butyrylcholine (PMID 4985882)
- Succinylcholine inhibits the reaction [BCHE protein results in increased hydrolysis of butyrylcholine] (PMID 4985882)
